Drug: Luspatercept (USAN/INN)
KEGG drug D11701
Also called: Luspatercept (genetical recombination) (JAN); Luspatercept-aamt; Reblozyl (TN)

[Properties]
* Formula: C3350H5070N906O1044S38
* Exact mass: 75910.0875
* Mol weight: 75958.09
* Type: Peptide
* Sequence: ETRECIYYNA NWELERTNQS GLERCEGEQD KRLHCYASWR NSSGTIELVK KGCWDDDFNC YDRQECVATE ENPQVYFCCC EGNFCNERFT HLPEAGGPEV TYEPPPTGGG THTCPPCPAP ELLGGPSVFL FPPKPKDTLM ISRTPEVTCV VVDVSHEDPE VKFNWYVDGV EVHNAKTKPR EEQYNSTYRV VSVLTVLHQD WLNGKEYKCK VSNKALPAPI EKTISKAKGQ PREPQVYTLP PSREEMTKNQ VSLTCLVKGF YPSDIAVEWE SNGQPENNYK TTPPVLDSDG SFFLYSKLTV DKSRWQQGNV FSCSVMHEAL HNHYTQKSLS LSPGK (Disulfide bridge: 5-35, 25-53, 60-79, 66-78, 80-85, 114-114', 117-117', 149-209, 255-313, 5'-35', 25'-53', 60'-79', 66'-78', 80'-85', 149'-209', 255'-313')

[Efficacy]
* Anti-anemic, Erythroid maturation agent

[Diseases]
* beta Thalassemia

[Targets]
* ACVR2B

[Pathways of the targets]
* Cytokine-cytokine receptor interaction (hsa04060)
* TGF-beta signaling pathway (hsa04350)
* Signaling pathways regulating pluripotency of stem cells (hsa04550)

[Classification]
* Anatomical Therapeutic Chemical (ATC) classification > B BLOOD AND BLOOD FORMING ORGANS > B03 ANTIANEMIC PREPARATIONS > B03X OTHER ANTIANEMIC PREPARATIONS > B03XA Other antianemic preparations > B03XA06 Luspatercept
* USP drug classification > Blood Products and Modifiers > Blood Products and Modifiers, Other > Luspatercept
* Therapeutic category of drugs in Japan > 3  Agents affecting metabolism > 33  Blood and body fluid agents > 339  Miscellaneous > 3399  Others
* Target-based classification of drugs > Protein kinases > Receptor serine/threonine kinases (RSTK) > TGFBR2 family > ACVR2B
* New drug approvals in the USA [br08319.html] > New molecular entities and new therapeutic biological products
* New drug approvals in Europe [br08329.html] > European public assessment reports (EPAR) authorised medicine
* New drug approvals in Japan [br08318.html] > Drugs with new active ingredients
* New drug approvals in the USA, Europe and Japan [br08328.html] > Approval dates by FDA, EMA and PMDA

[Comment]
* Treatment of anemia associated with ineffective erythropoiesis
* Therapeutic category: 3399
* ATC code: B03XA06
* Product: D11701<JP/US>

[Cross-references]
* CAS: 1373715-00-4
* PubChem: 405226567
